RPS19
Type: protein
Organism: Homo sapiens
Identifier: P39019
Protein name: Small ribosomal subunit protein eS19

Curated causal relations that act on it:
- PIM (protein family: PIM1, PIM3, PIM2) up-regulates RPS19 by phosphorylation.
  Evidence (PMID 16266891; Homo sapiens, HEK-293 cell): The pim-1/rps19 interaction was demonstrated both in vitro and in living cells and led to phosphorylation of rps19 in an in vitro kinase assay.
- PIM1 (Serine/threonine-protein kinase pim-1) up-regulates RPS19 by phosphorylation.
  Evidence (PMID 16266891; Homo sapiens, HEK-293 cell): The pim-1/rps19 interaction was demonstrated both in vitro and in living cells and led to phosphorylation of rps19 in an in vitro kinase assay.